Relations of Homo sapiens MTOR in HumanCyc, through Pathway Commons
The pairs below are inferred automatically from reactions and complexes. Any citations are for those, not for the pair itself.

MTOR catalyses a step that follows the step catalysed by OGA [PMID 11788610].